Histamine
Sus scrofa, Comparative Toxicogenomics Database, MeSH D006632

Interactions in context:
- [Histamine affects the activity of HRH2 protein] which affects the secretion of Chlorides (PMID 12665126)
